Pathway: L-threonine biosynthesis
Organism: Rickettsia typhi (strain ATCC VR-144 / Wilmington)

Class: Amino-acid biosynthesis

Sub-pathway: L-threonine from L-aspartate
Step 1 of 5: Aspartokinase, gene lysC (RT0738), UniProt Q68VZ7, EC 2.7.2.4
  L-aspartate + ATP = 4-phospho-L-aspartate + ADP [RHEA:23776]
Step 2 of 5: Aspartate-semialdehyde dehydrogenase, gene asd (RT0306), UniProt Q68X56, EC 1.2.1.11
  L-aspartate 4-semialdehyde + phosphate + NADP(+) = 4-phospho-L-aspartate + NADPH + H(+) [RHEA:24284]
  Function: Catalyzes the NADPH-dependent formation of L-aspartate-semialdehyde (L-ASA) by the reductive dephosphorylation of L-aspartyl-4-phosphate.
  Evidence for the pathway: by sequence model
